Events in order:
1. Molecular initiating event: Antagonism, Androgen receptor [molecular level]
2. Key event: Decrease, androgen receptor activation [tissue level]
3. Key event: Altered, Transcription of genes by the androgen receptor [tissue level]
4. Adverse outcome: anogenital distance (AGD), decreased [tissue level]

Causal links:
- Antagonism, Androgen receptor leads to Decrease, androgen receptor activation (adjacent, evidence high, quantitative understanding high)
- Decrease, androgen receptor activation leads to Altered, Transcription of genes by the androgen receptor (adjacent, evidence moderate)
- Decrease, androgen receptor activation leads to anogenital distance (AGD), decreased (non-adjacent, evidence high)
- Altered, Transcription of genes by the androgen receptor leads to anogenital distance (AGD), decreased (non-adjacent, evidence moderate)

Prototypical stressors: Flutamide (CAS 13311-84-7)

Taxa (evidence): human (moderate), rat (high), mouse (moderate), mammals (moderate)
Life stages: Foetal (high)
Sex: Male (high)

Name: Androgen receptor (AR) antagonism leading to short anogenital distance (AGD) in male (mammalian) offspring
Adverse outcome pathway 306, AOP-Wiki. Short name: AR antagonism leading to short AGD
OECD status: Under Review

Abstract:
This AOP links Androgen receptor (AR) antagonism during fetal life with short anogenital distance (AGD) in male offspring. A short AGD around birth is a marker for feminization of male fetuses and is associated with male reproductive disorders, including reduced fertility in adulthood (Schwartz et al 2019). Although a short AGD is not necessarily ‘adverse’ from a human health perspective, it is considered an ‘adverse outcome’ in OECD test guidelines; AGD measurements are mandatory in specific tests for developmental and reproductive toxicity in chemical risk assessment (TG 443, TG 421/422, TG 414), with measurement guidance provided in OECD guidance documents 43 (OECD, 2008) and 151 (OECD, 2013).
The AR is a nuclear receptor involved in the transcriptional regulation of various target genes during development and adulthood across species (Heemers & Tindall, 2007; Davey and Grossmann, 2016). Its main ligand is testosterone and dihydrotestosterone (DHT). Under normal physiological conditions, testosterone produced mainly by the testicles, is converted in peripheral tissues by 5α-reductase into DHT, which in turn binds AR and activates downstream target genes (Davey and Grossmann, 2016). AR signaling is necessary for normal masculinization of the developing fetus, including differentiation of the levator ani/bulbocavernosus (LABC) muscle complex in male fetuses (Keller et al, 1996; OECD, 2009; Robitaille and Langlois, 2020). The LABC complex does not develop in the absence, or low levels of, androgen signaling, as in female fetuses.
A central step in this pathway is antagonism of the AR in target cells of the undifferentiated perineal region, which leads to reduced AR signaling and failure to properly masculinize the perineum/LABC complex. In this instance, the local levels of testosterone or DHT may be physiologically normal (or sufficient) levels, but prevented from binding the AR.

Background:
This AOP was developed as part of an AOP network for developmental androgen signalling-inhibition leading to short AGD in male offspring. The other AOPs in this network are AOP 305 (5α-reductase inhibition leading to short AGD) and 307 (Decreased testosterone synthesis leading to short AGD).
Androgen signaling is critical for male sex differentiation during fetal life and suboptimal action during critical life stages leads to under-masculinized offspring. Androgens, primarily testosterone and dihydro-testosterone (DHT), act by binding to and activating the AR is target cells. Blocking the AR basically blocks androgen signaling and masculinization of tissues and organs that otherwise should masculinize in male fetuses. One morphometric marker for reduced fetal androgen action is a shorter than normal anogenital distance.

Development strategy:
For the AOP network development, the OECD AOP Developer’s Handbook was followed alongside pragmatic approaches (Svingen et al., 2021). Key events (KEs) and key event relationships (KERs) based on canonical knowledge from the ‘upstream anti-androgenic network’ (Draskau et al., 2024) were treated less stringently, while new units adhered to more rigorous systematic literature retrieval methods.
KER-2820, linking KE-1614 (decreased AR activation) with AO-1688 (decreased AGD), was developed using a systematic weight of evidence (WoE) approach (Holmer et al., 2024). From an initial 826 publications, 557 were retained, with 71 selected for data extraction (82 datasets). Ultimately, 25 reliable datasets from in vivo studies on five model compounds (flutamide, procymidone, vinclozolin, finasteride, di-2-ethylhexyl phthalate) provided strong empirical support. Conversely, KER-2127, linking KE-286 (altered AR transcription) with AO-1688, was developed semi-systematically, yielding only two relevant studies due to limited transcriptional data from perineal tissue exposed to anti-androgenic chemicals.
The overall AOP assessments followed the AOP Developer’s Handbook guidelines.

Evidence for chemical initiation (Antagonism, Androgen receptor):
A large number of drugs and chemicals have been shown to antagonise the AR using various AR reporter gene assays. The AR is specifically targeted in AR-sensitive cancers, for example the use of the anti-androgenic drug flutamide in treating prostate cancer (Alapi & Fischer, 2006). Flutamide has also been used in several rodent in vivo studies showing anti-androgenic effects (feminization of male offspring) evident by e.g. short anogenital distance (AGD) in males (Foster & Harris, 2005; Hass et al, 2007; Kita et al, 2016). QSAR models can predict AR antagonism for a wide range of chemicals, many of which have shown in vitro antagonistic potential (Vinggaard et al, 2008).

Regulatory relevance (anogenital distance (AGD), decreased):
In regulatory toxicology, the AGD is mandatory inclusions in OECD test guidelines used to test for developmental and reproductive toxicity of chemicals. Guidelines include ‘TG 443 extended one-generation study’, ‘TG 421/422 reproductive toxicity screening studies’ and ‘TG 414 developmental toxicity study’.

Domain of applicability:
The upstream part of the AOP, culminating at KE-286 (altered transcription of genes by the AR), has a broad applicability domain. It is built primarily on mammalian data and includes all life stages and both sexes. It could be extended to cover non-mammalian vertebrates by adding additional relevant knowledge, as previously discussed (Draskau et al, 2024). The overall applicability domain is limited by AO-1688 (decreased AGD). The AGD is strongly influenced by androgen action during critical fetal stages in mammals, with evidence from humans (Murashima et al, 2015; Thankamony et al, 2016), and from numerous gestational exposure studies in rats and mice to anti-androgenic chemicals (Gray et al, 2001; Schwartz et al, 2019a). The male masculinisation programming window occurs at a developmental stage included in the applicability domain of these AOPs and corresponds to around gestational day 16-20 in rats and gestation weeks 8-14 in humans (Welsh et al, 2008). Only males are included in the applicability domain since the male AGD, but not the female AGD, is shortened by decreased androgen action (Schwartz et al, 2019a).

Essentiality of the key events:
The essentiality of each key event (KE) was evaluated, meaning that if an upstream KE is blocked or does not occur, subsequent downstream KEs or the adverse outcome (AO) are prevented or altered. Both direct and indirect evidence of essentiality were assessed according to the OECD developer’s handbook (see Supplementary Table S1, 4hsit0i1mm_Supplementary_Table_S1_Essentiality_table_AOPs_305_307_forwiki_R2.pdf), with a summary provided in Table 1.
Table 1: Essentiality assessment of KEs of AOP 306:
Event | Direct evidence | Indirect evidence | Contradictory evidence | Overall essentiality assessment
MIE-26 | *** | * | | High
KE-1614 | *** | *** | | High
KE-286 | | *** | | Moderate
*Low level of evidence (some support for essentiality), ** Intermediate level of evidence (evidence for impact on one or more downstream KEs), ***High level of evidence (evidence for impact on AO).

Weight of evidence:
Evidence for anti-androgenicity, by antagonizing the AR, is strong. In this AOP, most KERs are considered highly biologically plausible with strong empirical evidence in support of this assessment, both from human data and animal studies. The overall evidence assessment scores for each KER are summarized in the below Table:
ID | Assessment score | Rationale
Upstream KERs in AOP 306
KER-2130 | High | It is well established that antagonism of the AR leads to decreased AR activity.
Upstream KERs in AOP 305
KER-1880 | High | It is well established that 5α-reductase converts testosterone to DHT and that decreased 5α-reductase activity leads to decreased DHT levels.
KER-1935 | High | It is well established that DHT activates the AR and that decreased DHT levels leads to decreased AR activation.
Upstream KERs in AOP 307
KER-2131 | High | It is well established that testosterone activates the AR and that decreased testosterone levels leads to decreased AR activation.
Downstream KERs shared by AOP 305-307
KER-2124 | High | It is well established that the AR regulates gene transcription, and that decreased AR activity leads to altered gene transcription.
KER-2820 | High | It is well established that decreased AR activity leads to decreased AGD in male offspring.
KER-2127 | Moderate | It is highly plausible that altered gene transcription in the perineum leads to decreased AGD in male offspring.

Known modulating factors:
Modulating Factor (MF) | Influence or Outcome | KER(s) involved
Genotype | Decreased AR activation with increased number of CAG repeats in the first axon of the AR (Chamberlain et al., 1994; Simanainen et al., 2011; Tut et al., 1997). | Identified in KER-1935, KER-2131, KER-2124 and KER-2820.

Quantitative considerations:
The quantitative understanding of this AOP remains low.

References:
Bhasin S, Cunningham GR, Hayes FJ, Matsumoto AM, Snyder PJ, Swerdloff RS, Montori VM; Task Force, Endocrine Society (2010). Testosterone therapy in men with androgen deficiency syndromes: an Endocrine Society clinical practice guideline. J Clin Endocrinol Metab 95(6):2536-59.
Chamberlain NL, Driver ED, Miesfeld RL (1994). The length and location of CAG trinucleotide repeats in the androgen receptor N-terminal domain affect transactivation function. Nucleic Acids Res 22(15):3181-6.
Davey RA, Grossmann M (2016). Androgen Receptor Structure, Function and Biology: From Bench to Bedside. Clin Biochem Rev 37(1):3-15.
Draskau MK, Rosenmai AK, Bouftas N, Johansson HKL, Panagiotou EM, Holmer ML, Elmelund E, Zilliacus J, Beronius A, Damdimopolou P, van Duursen M, Svingen T (2024). AOP Report: An Upstream Network for Reduced Androgen Signaling Leading to Altered Gene Expression of Androgen Receptor-Responsive Genes in Target Tissues. Environ Toxicol Chem In Press (doi: 10.1002/etc.5972).
Gray LE, Ostby J, Furr J, Wolf CJ, Lambright C, Parks L, Veeramachaneni DN, Wilson V, Price M, Hotchkiss A, Orlando E, Guillette L (2001). Effects of environmental antiandrogens on reproductive development in experimental animals. Hum Reprod Update 7(3):248-64.
Heemers HV, Tindall DJ (2007). Androgen receptor (AR) coregulators: a diversity of functions converging on and regulating the AR transcriptional complex. Endocr Rev 28(7):778-808.
Holmer ML, Zilliacus J, Draskau MK, Hlisníková H, Beronius A, Svingen T (2024). Methodology for developing data-rich Key Event Relationships for Adverse Outcome Pathways exemplified by linking decreased androgen receptor activity with decreased anogenital distance. Reprod Toxicol 128:108662.
Keller ET, Ershler WB, Chang C (1996). The androgen receptor: a mediator of diverse responses. Front Biosci 1:d59-71.
Murashima A, Kishigami S, Thomson A, Yamada G (2015). Androgens and mammalian male reproductive tract development. Biochim Biophys Acta 1849(2):163-70.
OECD (2008), Guidance Document on Mammalian Reproductive Toxicity Testing and Assessment, OECD Series on Testing and Assessment, No. 43, OECD Publishing, Paris.
OECD (2009), Test No. 441: Hershberger Bioassay in Rats: A Short-term Screening Assay for (Anti)Androgenic Properties, OECD Guidelines for the Testing of Chemicals, Section 4, OECD Publishing, Paris, https://doi.org/10.1787/9789264076334-en.
OECD (2013) Guidance document in support of the test guideline on the extended one generation reproductive toxicity study no. 151.
Robitaille J, Langlois VS (2020). Consequences of steroid-5α-reductase deficiency and inhibition in vertebrates. Gen Comp Endocrinol 290:113400.
Schwartz CL, Christiansen S, Vinggaard AM, Axelstad M, Hass U, Svingen T (2019). Anogenital distance as a toxicological or clinical marker for fetal androgen action and risk for reproductive disorders. Arch Toxicol 93(2):253-272.
Simanainen U, Brogley M, Gao YR, Jimenez M, Harwood DT, Handelsman DJ, Robins DM. Length of the human androgen receptor glutamine tract determines androgen sensitivity in vivo. Mol Cell Endocrinol. 2011 Aug 6;342(1-2):81-6. doi: 10.1016/j.mce.2011.05.011.
Supakar PC, Song CS, Jung MH, Slomczynska MA, Kim JM, Vellanoweth RL, Chatterjee B, Roy AK (1993). A novel regulatory element associated with age-dependent expression of the rat androgen receptor gene. J Biol Chem 268(35):26400-8.
Svingen T, Villeneuve DL, Knapen D, Panagiotou EM, Draskau MK, Damdimopoulou P, O'Brien JM (2021). A Pragmatic Approach to Adverse Outcome Pathway Development and Evaluation. Toxicol Sci 184(2):183-190.
Thankamony A, Pasterski V, Ong KK, Acerini CL, Hughes IA (2016). Anogenital distance as a marker of androgen exposure in humans. Andrology 4(4):616-25.
Tut TG, Ghadessy FJ, Trifiro MA, Pinsky L, Yong EL (1997). Long polyglutamine tracts in the androgen receptor are associated with reduced trans-activation, impaired sperm production, and male infertility. J Clin Endocrinol Metab 82(11):3777-82.
Welsh M, Saunders PT, Fisken M, Scott HM, Hutchison GR, Smith LB, Sharpe RM (2008). Identification in rats of a programming window for reproductive tract masculinization, disruption of which leads to hypospadias and cryptorchidism. J Clin Invest 118(4):1479-90.
Wu D, Lin G, Gore AC (2009). Age-related changes in hypothalamic androgen receptor and estrogen receptor alpha in male rats. J Comp Neurol 512(5):688-701.